EC 1.2.1.103: [amino-group carrier protein]-6-phospho-L-2-aminoadipate reductase

Reaction catalysed:
- [amino-group carrier protein]-C-terminal-N-(1-carboxy-5-oxopentan-1-yl)-L-glutamine + phosphate + NADP(+) = [amino-group carrier protein]-C-terminal-N-(1-carboxy-5-phosphooxy-5-oxopentan-1-yl)-L-glutamine + NADPH + H(+)
Comments:
- The enzyme participates in an L-lysine biosynthesis in certain species of archaea and bacteria.
Class: Oxidoreductases (EC 1.-.-.-) > Acting on the aldehyde or oxo group of donors (EC 1.2.-.-) > With NAD(+) or NADP(+) as acceptor (EC 1.2.1.-)
Rhea reactions: [amino-group carrier protein]-C-terminal-N-(1-carboxy-5-oxopentan-1-yl)-L-glutamine + phosphate + NADP(+) = [amino-group carrier protein]-C-terminal-N-(1-carboxy-5-phosphooxy-5-oxopentan-1-yl)-L-glutamine + NADPH + H(+) (RHEA:41948)
Pathways recorded on its proteins:
- Amino-acid biosynthesis; L-lysine biosynthesis via AAA pathway; L-lysine from L-alpha-aminoadipate (Thermus route) (23)
- Amino-acid biosynthesis; L-arginine biosynthesis (20)

Swiss-Prot proteins (23 in 23 organisms):
- Aeropyrum pernix (strain ATCC 700893 / DSM 11879 / JCM 9820 / NBRC 100138 / K1): lysY (Q9YBY8)
- Caldivirga maquilingensis (strain ATCC 700844 / DSM 13496 / JCM 10307 / IC-167): lysY (A8M8Q9)
- Cenarchaeum symbiosum (strain A): lysY (A0RWW0)
- Deinococcus radiodurans (strain ATCC 13939 / DSM 20539 / JCM 16871 / CCUG 27074 / LMG 4051 / NBRC 15346 / NCIMB 9279 / VKM B-1422 / R1): lysY (Q9RVQ9)
- Haloarcula marismortui (strain ATCC 43049 / DSM 3752 / JCM 8966 / VKM B-1809) (Halobacterium marismortui): lysY (Q5UZ50)
- Haloquadratum walsbyi (strain DSM 16790 / HBSQ001): lysY (Q18E32)
- Ignicoccus hospitalis (strain KIN4/I / DSM 18386 / JCM 14125): lysY (A8AAF8)
- Natronomonas pharaonis (strain ATCC 35678 / DSM 2160 / CIP 103997 / JCM 8858 / NBRC 14720 / NCIMB 2260 / Gabara) (Halobacterium pharaonis): lysY (Q3IMD8)
- Nitrosopumilus maritimus (strain SCM1): lysY (A9A1K6)
- Picrophilus torridus (strain ATCC 700027 / DSM 9790 / JCM 10055 / NBRC 100828 / KAW 2/3): lysY (Q6KYZ5)
- Pyrobaculum aerophilum (strain ATCC 51768 / DSM 7523 / JCM 9630 / CIP 104966 / NBRC 100827 / IM2): lysY (Q8ZUA0)
- Pyrobaculum calidifontis (strain DSM 21063 / JCM 11548 / VA1): lysY (A3MT41)
- Pyrobaculum islandicum (strain DSM 4184 / JCM 9189 / GEO3): lysY (A1RR73)
- Pyrobaculum neutrophilum (strain DSM 2338 / JCM 9278 / NBRC 100436 / V24Sta) (Thermoproteus neutrophilus): lysY (B1YB54)
- Pyrococcus abyssi (strain GE5 / Orsay): lysY (Q9V1I6)
- Pyrococcus furiosus (strain ATCC 43587 / DSM 3638 / JCM 8422 / Vc1): lysY (Q8U0B6)
- Pyrococcus horikoshii (strain ATCC 700860 / DSM 12428 / JCM 9974 / NBRC 100139 / OT-3): lysY (O59397)
- Saccharolobus solfataricus (strain ATCC 35092 / DSM 1617 / JCM 11322 / P2) (Sulfolobus solfataricus): lysY (Q980X1)
- Sulfolobus acidocaldarius (strain ATCC 33909 / DSM 639 / JCM 8929 / NBRC 15157 / NCIMB 11770): lysY (Q4JAQ3)
- Sulfurisphaera tokodaii (strain DSM 16993 / JCM 10545 / NBRC 100140 / 7) (Sulfolobus tokodaii): lysY (Q976J5)
- Thermococcus kodakarensis (strain ATCC BAA-918 / JCM 12380 / KOD1) (Pyrococcus kodakaraensis (strain KOD1)): lysY (Q5JFW1)
- Thermomicrobium roseum (strain ATCC 27502 / DSM 5159 / P-2): lysY (B9KZP8)
- Thermus thermophilus (strain ATCC BAA-163 / DSM 7039 / HB27): lysY (O50146)
